Pathway: CTP biosynthesis via salvage pathway
Organism: Haemophilus influenzae (strain 86-028NP)

Class: Pyrimidine metabolism

Sub-pathway: CTP from cytidine
Step 1 of 3: Uridine kinase, gene udk (NTHI0218), UniProt Q4QP55, EC 2.7.1.48
  uridine + ATP = UMP + ADP + H(+) [RHEA:16825]
  cytidine + ATP = CMP + ADP + H(+) [RHEA:24674]
  Location: Cytoplasm
  Evidence for the pathway: by sequence model
